Organism: Oryza sativa

Steps (the source gives no order; links and order are inferred where one step's product is used by another), forming a cycle whose starting point here is arbitrary:

Step 1. RAN1-like binds Cu2+
RAN1 like [Golgi membrane] + Cu2+ [cytosol] → RAN1 like-Cu2+ [Golgi membrane]
Where:
  RAN1 like = any of RAN1 like (LOC_Os02g07630), RAN1 like (LOC_Os06g45500)
  RAN1 like-Cu2+ = any of RAN1 like-Cu2+
Next: step 2, step 3, step 4

Step 2. Dimerization of RAN1 like-Cu2+
RAN1 like-Cu2+ [Golgi membrane] → ERS1 like dimer-Cu2+ [endoplasmic reticulum membrane] + RAN1 like [Golgi membrane]
Transport of Cu2+ to ERS1
Where:
  ERS1 like dimer-Cu2+ = any of ERS1 like dimer-Cu2+
Next: step 1, step 7

Step 3. RAN1 like-Cu2+ [Golgi membrane]->RAN1 like [Golgi membrane]
RAN1 like-Cu2+ [Golgi membrane] → RAN1 like [Golgi membrane] + EIN4 like dimer-Cu2+ [endoplasmic reticulum membrane]
Transport of Cu2+ to EIN4 like
Where:
  EIN4 like dimer-Cu2+ = complex of EIN4 like dimer, Cu2+
  EIN4 like dimer = complex of 2 EIN4 like (ETR3)
Next: step 1, step 8

Step 4. RAN1 like-Cu2+ [Golgi membrane]->OsETR2 dimer-Cu2+ [endoplasmic reticulum membrane]
RAN1 like-Cu2+ [Golgi membrane] → OsETR2 dimer-Cu2+ [endoplasmic reticulum membrane] + RAN1 like [Golgi membrane]
Cu2+ transport to OsETR2
Where:
  OsETR2 dimer-Cu2+ = complex of OsETR2 dimer, Cu2+
  OsETR2 dimer = complex of 2 OsETR2 (LOC_Os04g08740)
Next: step 1, step 5

Step 5. OsETR2-copper complex binds ethylene
OsETR2 dimer-Cu2+ [endoplasmic reticulum membrane] + ethylene [cytosol] → OsETR2-ETHYLENE-Cu2+ Complex [endoplasmic reticulum membrane]
Activated by: RTE1 like dimer [Golgi membrane] | RTE1 like dimer [endoplasmic reticulum membrane]
Ternary complex:OsETR2-Ethylene-Cu2+
Where:
  ethylene = ethene
  OsETR2-ETHYLENE-Cu2+ Complex = complex of OsETR2 dimer-Cu2+, ethylene
  RTE1 like dimer = complex of 2 RTE1 like (Os01g0711600)
References, PMID: 19417056
Next: step 6

Step 6. OsCTR dissociates
OsCTR dimer (active) → 2 OsCTR monomer
Takes place in: cytosol
Activated by: OsETR2-ETHYLENE-Cu2+ Complex [endoplasmic reticulum membrane]
In the absence of the hormone, the receptors activate CTR1 ( a Ser/Thr kinase) through dimerization, thereby suppressing the ethylene response.
Where:
  OsCTR dimer (active) = any of OsCTR1 dimer, OsCTR2 dimer
  OsCTR1 dimer = complex of 2 OsCTR1 (LOC_Os09g39320)
  OsCTR2 dimer = complex of 2 OsCTR2 (LOC_Os02g32610)
  OsCTR monomer = any of OsCTR1 (LOC_Os09g39320), OsCTR2 (LOC_Os02g32610)
References, PMID: 24006427

Step 7. ERS1 like dimer-Cu2+ binds ethylene
ERS1 like dimer-Cu2+ [endoplasmic reticulum membrane] + ethylene [cytosol] → ERS1 like dimer-ETHYLENE-Cu2+ complex [endoplasmic reticulum membrane]
Ternary complex: ER1-Ethylene-Cu2+
Where:
  ERS1 like dimer-ETHYLENE-Cu2+ complex = any of ERS1 like dimer-ETHYLENE-Cu2+
  ERS1 like dimer-ETHYLENE-Cu2+ = complex of ERS1 like dimer-Cu2+, ethylene

Step 8. EIN4 like dimer-Cu2+ binds ethylene
EIN4 like dimer-Cu2+ [endoplasmic reticulum membrane] + ethylene [cytosol] → EIN4 like dimer-ETHYLENE-Cu2+ Complex [endoplasmic reticulum membrane]
Where:
  EIN4 like dimer-ETHYLENE-Cu2+ Complex = complex of EIN4 like dimer-Cu2+, ethylene

Step 9. Dimerization of OsEILs
2 OsEIL → OsEIL dimers
Takes place in: nucleoplasm
Where:
  OsEIL = any of OsEIL1 (EIL1B), OsEIL2
  OsEIL dimers = any of OsEIL1 dimer, OsEIL2 dimer
  OsEIL1 dimer = complex of 2 OsEIL1 (EIL1B)
  OsEIL2 dimer = complex of 2 OsEIL2
References, PMID: 16786297
Next: step 10, step 11

Step 10. Transcription of EBF2 like
Outputs: EBF2 like (Os02g0200900)
Takes place in: nucleoplasm
Activated by: OsEIL dimers
References, PMID: 18313797
Next: step 14

Step 11. Transcription of OsERF1
Outputs: OsERF1 (Os04g0546800)
Takes place in: nucleoplasm
Activated by: OsEIL dimers
Next: step 12

Step 12. Transcription of OsETR2
Outputs: OsETR2 (LOC_Os04g08740)
Takes place in: nucleoplasm
Activated by: OsERF1 (Os04g0546800)

Step 13. Cleavage of OsEIN2 and movement of the C-terminal fragment to the nucleus
OsEIN2 [endoplasmic reticulum membrane] → OsEIN2-C-terminal domain [nucleoplasm] + OsEIN2-N-terminal domain [endoplasmic reticulum membrane]
Where:
  OsEIN2 = any of EIN2 like (LOC_Os09g39320), OsEIN2
  OsEIN2-C-terminal domain = any of EIN2 like-C-terminal domain (Os03g0700800), OsEIN2-C-terminal domain (LOC_Os02g32610)
  OsEIN2-N-terminal domain = any of EIN2 like-N-terminal domain (Os03g0700800), OsEIN2-N-terminal domain
Next: step 14

Step 14. Degradation of OsEILs via proteosomes
Inputs: OsEIL
Takes place in: nucleoplasm
Activated by: EBF2 like (Os02g0200900)
Inhibitors (-): OsEIN2-C-terminal domain

Step 15. Phosphorylation of OsEIN2
OsEIN2 [endoplasmic reticulum membrane] + ATP [cytosol] → OsEIN2-phospho [endoplasmic reticulum membrane] + ADP [cytosol]
Enzyme or catalyst: OsCTR dimer (active) [cytosol], protein serine/threonine kinase activity (EC 2.7.11.-)
C-terminal domain of EIN2 is phosphorylated, thus preventin cleavage
Where:
  OsEIN2-phospho = any of EIN2 like - phospho (Os03g0700800), OsEIN2-Phospho
  EIN2 like - phospho (Os03g0700800): with O-phospho-L-serine
  OsEIN2-Phospho: with O-phospho-L-serine
References, PMID: 23718947

Genes (15): EIL1B, EIL2, EIN2, ERS1, ERS2, ETR3, LOC_Os02g07630, LOC_Os02g32610, LOC_Os04g08740, LOC_Os06g45500, LOC_Os09g39320, Os01g0711600, Os02g0200900, Os03g0700800, Os04g0546800

Name of the pathway: Ethylene mediated signaling
Plant Reactome R-OSA-5225756; GO: ethylene-activated signaling pathway (GO:0009873)

Part of: Ethylene biosynthesis and signaling